fgf23 (ZFIN:ZDB-GENE-050201-4)
Organism: Danio rerio
Type: Gene Ontology causal activity model

Annotated activities:
- fgf23 acts causally upstream of or within calcium ion homeostasis [PMID 28323996]
- fgf23 acts causally upstream of or within intracellular phosphate ion homeostasis [GO_REF:0000024]
- fgf23 acts causally upstream of or within regulation of bone mineralization [GO_REF:0000024]